Liquid Movement Across the Surface Epithelium of Large Airways
Liquid Movement Across the Surface Epithelium of Large Airways. Lucy A. Chambers, et al. Respir Physiol Neurobiol. ;159(3):256-270. PMC2696130, F4

A, in CF airways under high volume conditions, as in normal airways, any soluble regulatory molecules such as adenosine or secreted protease inhibitors are diluted and ineffective. Due to the lack of CFTR and its inhibitory effects on ENaC, ENaC is hyperactive leading to a more rapid baseline Na+ led volume absorption than in NL airways under high volume conditions with Cl- following through the paracellular pathway. B, as ASL volume is reduced, regulatory molecules such as ADO and CAP-inhibitors accumulate in the ASL. However, in the absence of CFTR activation of A2B-R is predicted to raise cAMP and stimulate rather than inactivate ENaC. Further, for reasons that are currently unknown, the CAP system is also dysfunctional and ENaC remains proteolytically cleaved despite a reduction in ASL volume. Thus, unlike NL airways, CF airways are unable to make the switch from an absorbing to a secreting epithelia and ASL volume depletion results. C, D, unlike NL airways, since ASL volume is already depleted, bumetanide and nystatin addition are without affect. Note, since ASL volume does not fall below ∼3 μm in airway epithelia, transcellular Na+ absorption will likely be offset by a backflux of Na+ through the paracellular pathway.

Possible Homo sapiens genes, matched automatically to the figure's text: ADO, ASL, CFTR
